Caption: A schematic diagram of the inhibition of proliferation by SO2 and the pathways. PDGF-BB can promote VSMC proliferation by activating Erk/MAPK pathway after combining with its specific RTKs. The increasing cAMP concentration in VSMCs induces PKA activation, which can disturb Erk/MAPK signaling transduction by inhibiting c-Raf activation. SO2 derivatives can suppress the activities of Erk1/2, MEK1/2 and c-Raf, which does not result from separate targeting interferences of SO2 derivatives on the three molecules but from the inhibition of upstream signaling by SO2 derivatives. SO2 derivatives might enhance adenylyl cyclase activity to elevate cAMP production from ATP and then activate PKA signal to block c-Raf activation, which finally contributes to the suppression of PDGF-BB-induced VSMC proliferation by SO2 derivatives
Paper: Sulfur dioxide inhibits vascular smooth muscle cell proliferation via suppressing the Erk/MAP kinase pathway mediated by cAMP/PKA signaling. D Liu, et al. Cell Death Dis. 2014 May;5(5):e1251. PMC4047873, F8
Pathway figure: Schematic diagram of the inhibition of proliferation by SO2 and the pathways
